MNXR147345: N-acylsphingosine amidohydrolase

Reaction: N-Acylsphingosine + H2O = sphing-4-enine + Carboxylate
Not balanced or not checked.
Compounds:
- N-Acylsphingosine (MNXM1105908; keggC:C00195), C19H36NO3*, charge 0, SMILES [*]C(=O)N[C@@H](CO)[C@H](O)/C=C/CCCCCCCCCCCCC
- H2O (WATER; mnx:WATER), H2O, charge 0, SMILES [H]O[H]
- sphing-4-enine (MNXM1364421; chebi:57756), C18H38NO2, charge 1, SMILES CCCCCCCCCCCCC/C=C/[C@@H](O)[C@@H]([NH3+])CO
- Carboxylate (MNXM739615; keggC:C00060), CO2*, charge -1, SMILES [*]C(=O)[O-]
EC numbers: 3.5.1.23 (ceramidase)

The same reaction in each source database:
- KEGG R01493 (N-acylsphingosine amidohydrolase): N-Acylsphingosine + H2O <=> Carboxylate + Sphingosine
